Reaction: Veratryl alcohol + 3-Phenylbutanal <-> Veratraldehyde + 3-Phenylbutan-1-ol (SABIO-RK)

Rhodococcus erythropolis: NDMA-dependent alcohol dehydrogenase (EC 1.1.99.36), P81747. Source: Nicotinoprotein (NADH-containing) alcohol dehydrogenase from Rhodococcus erythropolis DSM 1069: an efficient catalyst for coenzyme-independent oxidation of a broad spectrum of alcohols and the interconversion of alcohols and aldehydes (PMID 10784035).
  - Veratryl alcohol + 3-Phenylbutanal => Veratraldehyde + 3-Phenylbutan-1-ol; rate law Allosteric feedback inhibition; pH 7, 20 °C; Km(3-Phenylbutan-1-ol) 0.00012 M, Ki(3-Phenylbutan-1-ol) 0.00031 M, Vmax/Km(3-Phenylbutan-1-ol) 1217 s^-1 g^-1, Vmax 0.000142 mol s^-1 g^-1, concentration(Veratryl alcohol) 0.001 M